MMP1 (Homo sapiens): relations recorded in Comparative Toxicogenomics Database
Pathway Commons computed the links between genes from records about chemicals. Many just mean that two genes share a chemical or a treatment in the cited papers.

MMP1 changes the state of MMP2 [PMID 2269296, 7559440, 7981201, 8015608, 8194591, 8804571 and 3 more].
MMP1 has its expression controlled by AHR [PMID 15075337]; AR [PMID 8798622]; ARRB1 [PMID 19337515]; ARRB2 [PMID 19337515]; ATF2 [PMID 30090515]; BAG1 [PMID 20858459]; BMP4 [PMID 34480604]; CAT [PMID 24973648]; EGF [PMID 34480604]; ETS1 [PMID 8754832, 16569638]; ETV4; ETV5; F2RL1 [PMID 21245013]; FGF1 [PMID 34480604]; FGF2 [PMID 34480604]; FGF9 [PMID 34480604]; FN1; HGF [PMID 34480604]; HMOX1 [PMID 18200630, 19136476, 20110250]; IL1A; IL1B; IL24; INHBA [PMID 34480604]; MAPK1 [PMID 11414687, 33226171]; MAPK3 [PMID 11414687].
MMP1 has its expression controlled by NFE2L2 [PMID 19136476]; NOX4 [PMID 17449795]; ORAI1 [PMID 32844545]; PKM [PMID 20426787]; PPARGC1A [PMID 37497868]; PPP2R1A [PMID 22223484]; PTHLH [PMID 12724357]; SIRT1 [PMID 23257246]; SOD2 [PMID 10464329]; SULF1 [PMID 29673857]; TNF; TP53 [PMID 15016801]; TRPV4 [PMID 21245013]; TYMP [PMID 11103787]; WNT3A [PMID 34480604].
MMP1 has its state changed by ABCC1 [PMID 12018890, 21078271, 23052202, 23253724]; ABCC2 [PMID 19337515, 29681089, 29731195]; ABCC4 [PMID 16148020, 22162766]; ABL1 [PMID 16849647, 17656145]; ADIPOQ [PMID 17157789, 19081562]; AGL [PMID 24700805]; AGTR1 [PMID 19337515, 26599707, 29731195]; AHR [PMID 8738555]; AKR1C3 [PMID 17157789, 19010312, 20036328]; APP [PMID 19337515, 29731195, 33971107]; AQP9 [PMID 15336539, 16968895, 19100828, 21078271, 23253724, 23563754 and 1 more]; ARRB1 [PMID 19337515]; ARRB2 [PMID 19337515]; BCR [PMID 16849647, 17656145]; BICD1 [PMID 19337515, 29731195, 31846791]; BMP15 [PMID 17157789, 22366471]; BMP2 [PMID 17157789, 23313114]; CAT [PMID 19337515, 29731195, 30477822]; CD14 [PMID 18180316]; CDH13 [PMID 19337515, 29731195, 30476760]; CGA [PMID 17157789, 19501113, 20378682, 22451503]; CGB3 [PMID 8263139, 17157789, 18191855, 19368227, 20130263, 22429990 and 2 more]; CGB5 [PMID 8263139, 17157789, 18191855, 19368227, 20130263, 22429990 and 2 more]; CGB8 [PMID 8263139, 17157789, 18191855, 19368227, 20130263, 22429990 and 2 more]; COMT [PMID 15288375, 17157789].
MMP1 has its state changed by CSF3 [PMID 21078271, 22940758, 23253724]; CYP19A1 [PMID 9435150, 16024248, 16030167, 16054388, 16569475, 17157789 and 4 more]; CYP1A1 [PMID 17157789, 19337515, 29627601, 29681089, 29731195, 31374317]; CYP1A2 [PMID 19337515, 29681089, 29731195]; CYP2B6 [PMID 19337515, 23249762, 29681089, 29731195, 32142752]; CYP2C19 [PMID 9714305, 17157789, 19337515, 21742783, 29681089, 29731195 and 1 more]; CYP2D6 [PMID 19337515, 29681089, 29731195]; CYP3A4 [PMID 21742783, 30500380]; DEK [PMID 28558019]; EGF; EGFR [PMID 17656145]; ESR1 [PMID 16061840, 17157789, 31520823]; ESRRA [PMID 17157789, 20351196]; F2RL1 [PMID 21245013]; FAM66C [PMID 34418280]; FGF21 [PMID 15902306]; FGF8 [PMID 17157789]; FGF9 [PMID 17157789, 22798350]; FSHB [PMID 8263139, 17028438, 17157789, 18535249, 19081562, 19501113 and 12 more]; G3BP1 [PMID 35945655]; GCLC [PMID 18556457, 30572105]; GDF9 [PMID 17157789, 22366471]; GEMIN4 [PMID 19337515, 29731195]; GRB14 [PMID 19337515, 27281273, 29731195]; GSTP1 [PMID 19337515, 22228263, 24117884, 29731195, 30477822].
MMP1 has its state changed by HNF1B [PMID 32623698]; HRH2 [PMID 17656145]; HSD17B1 [PMID 16054388, 17157789, 18855374]; HSD17B12 [PMID 16166196, 17157789, 17280614, 17641292]; HSD17B2 [PMID 16054388, 17157789]; HSD17B4 [PMID 16054388, 17157789]; HSD17B7 [PMID 16054388, 17157789]; IGF1 [PMID 17157789, 17656051, 19081562, 21239528, 21315524, 22798350 and 3 more]; IGF2 [PMID 17157789, 24055520]; IL1B; IL1F10 [PMID 19337515, 29731195, 31846791]; IL1RN [PMID 19337515, 29731195, 31846791]; IL6 [PMID 19337515, 25133672, 26911440, 29731195]; INS [PMID 3511099, 7956951, 8725009, 8895337, 9589670, 11162573 and 19 more]; KCND2 [PMID 34418280]; KCNQ1 [PMID 19337515, 27281273, 29731195]; LHB [PMID 8263139, 17157789, 19394185, 23433069]; LPL [PMID 20628023]; MIR149 [PMID 19337515, 29731195, 34331613]; MIR23B [PMID 34418280]; MPO [PMID 21742783, 26262998]; MVK [PMID 17303772, 18625914, 24073415]; NAMPT [PMID 17157789, 23315983]; NAT2 [PMID 19337515, 29681089, 29731195]; NR0B2 [PMID 22062806].
MMP1 has its state changed by NR1I2 [PMID 24204015, 26616219]; NUPR1 [PMID 16822955]; PGGT1B [PMID 18625914]; PKM [PMID 22574221]; PON2 [PMID 16185677]; PPARA [PMID 20404010]; PPARG [PMID 32623698]; PRKAA2 [PMID 19337515, 29731195, 29753072]; PRL [PMID 2943108, 12650681, 17157789]; PSEN1 [PMID 19337515, 29731195, 33971107]; PTPRD [PMID 19337515, 27281273, 29731195]; RBP4 [PMID 31228551]; RETN [PMID 14671216]; RNASEL [PMID 24651439]; SGK2 [PMID 24204015]; SLC19A3 [PMID 17656145, 26528626]; SLC22A2 [PMID 16006492, 17656145]; SLC22A8 [PMID 15319347, 15496291, 16006492, 16291876, 17656145]; SLC2A1 [PMID 17064664, 21078271, 21265952, 23253724, 23615963]; SLC39A8 [PMID 18556457, 30572105]; SLC5A1 [PMID 23927891]; SLCO1B1 [PMID 19337515, 20176623, 29681089, 29731195, 32142752]; SLCO1B3 [PMID 19337515, 20176623, 29681089, 29731195, 32142752]; SLCO2B1 [PMID 20176623, 32142752]; SMOX [PMID 21742783, 23707493].
MMP1 has its state changed by SOD2 [PMID 19337515, 29731195, 30477822]; SP1 [PMID 18556457, 30572105]; SULT1E1 [PMID 17157789]; TAB2 [PMID 19337515, 29731195]; TGFB1 [PMID 17157789, 18635743]; TNF [PMID 7956951, 16030167, 17157789, 20943792]; TRPV1 [PMID 19337515, 26599707, 29731195]; TRPV4 [PMID 21245013]; UBE2E2 [PMID 19337515, 27281273, 29731195]; VPS26A [PMID 19337515, 27281273, 29731195]; XPC [PMID 19337515, 26655675, 29731195]; YWHAZ [PMID 35945655].
MMP1 is affected by (-)-epigallocatechin 3-gallate [PMID 22079256, 31252129]; 1-chloro-2,4-dinitrobenzene [PMID 20146380]; 15-deoxy-delta(12,14)-prostaglandin J2 [PMID 19136476]; 17beta-estradiol [PMID 17157789, 17404688, 20106945, 20600708, 20660070, 21795739 and 2 more]; 17beta-hydroxy-17-methylestra-4,9,11-trien-3-one [PMID 8798622]; 17beta-hydroxy-5alpha-androstan-3-one [PMID 8798622]; 2,2',4,4'-Tetrabromodiphenyl ether [PMID 30202865, 31675489, 32142752]; 2,2',5,5'-tetrachlorobiphenyl [PMID 36804509]; 2,3,7,8-tetrachlorodibenzodioxine [PMID 12377990, 15075337, 15531779, 15982688, 17003102, 18061397 and 7 more]; 2,4,6-tribromophenol [PMID 31675489]; 2,4-dibromophenyl 2,4,6-tribromophenyl ether [PMID 31675489]; 2-(2-amino-3-methoxyphenyl)chromen-4-one [PMID 11297530, 11414687, 17449795, 17656145, 18625914, 19337515 and 4 more]; 2-palmitoylglycerol [PMID 37199045]; 2-trans,6-trans,10-trans-geranylgeranyl diphosphate [PMID 17303772, 18625914]; 3,3',4,4',5-pentachlorobiphenyl [PMID 35618242]; 3,3',5,5'-tetrabromobisphenol A [PMID 31675489]; 3,4-dichloroaniline [PMID 24172598]; 3-hydroxypicolinic acid [PMID 21189019]; 4-hydroxynon-2-enal [PMID 14672615]; 5-aminolevulinic acid [PMID 12542540]; 5-aza-2'-deoxycytidine [PMID 17145863]; 5-azacytidine [PMID 20823114]; 5-fluorouracil [PMID 19528421]; 6-chloro-2,3,4,9-tetrahydro-1H-carbazole-1-carboxamide [PMID 20426787]; Ammothamnine [PMID 34459104].
MMP1 is affected by Arg-Gly-Asp [PMID 15547672]; Arsenic [PMID 12928151]; Arsenic Trioxide [PMID 15761015, 21078271, 23253724]; BKM120 [PMID 36139627]; Benzo[k]fluoranthene [PMID 21635667]; CGP 52608 [PMID 28238834]; CH-223191 [PMID 23625689, 28655636]; CHIR 99021 [PMID 34480604]; Ca ++ [PMID 17508023]; Chitosamine [PMID 15144122, 17925024, 18080321]; Copper [PMID 25167922]; Dasatinib [PMID 20579391]; Delta(9)-tetrahydrocannabinol [PMID 16330497]; Didecyldimethylammonium [PMID 32763356]; EC 3.1.1.4 (phospholipase A2) inhibitor [PMID 19765281]; FREE Fe [PMID 19136476]; Glucosamine [PMID 15144122, 17925024, 18080321]; Glucose [PMID 31655124]; HU-308 [PMID 34537380]; Heliotrine [PMID 26100227]; Iron [PMID 19136476]; L-ascorbic acid [PMID 10836612, 34480604]; L-ascorbic acid 2-phosphate [PMID 34480604]; L-cystathionine [PMID 27664576]; L-cysteine [PMID 27664576].
MMP1 is affected by LY294002 [PMID 19561517, 21245013, 32613688]; Lactic Acid [PMID 30851411]; Methanandamide [PMID 16330497]; Monobutylphthalate [PMID 36113809]; N-acetyl-L-cysteine [PMID 17449795, 19136476, 21635667, 29731195]; NSC 23766 [PMID 18625914, 36009428]; Nicotine [PMID 17151781, 18986645]; PHOSPHOCHOLINE [PMID 15878362]; Praeruptorin A [PMID 33226171]; Resveratrol [PMID 18759268, 23257246, 33515544]; S-(1,2-dichlorovinyl)-L-cysteine [PMID 35811015]; S-butyl-DL-homocysteine (S,R)-sulfoximine [PMID 10464329]; SB 203580 [PMID 20004183, 21635667, 24469321]; SB-202190 [PMID 19765281]; Senkirkine [PMID 26100227]; T-2 toxin [PMID 21144892]; Tiron [PMID 16987005]; Trolox [PMID 10836612, 37497868]; Tungsten carbide [PMID 20105288]; U-73122 [PMID 21245013]; U0126 [PMID 19337515, 19561517, 20004183, 25168428]; Ursonic acid [PMID 31790661]; Vanadium [PMID 19000753]; XAV939 [PMID 34480604]; acetaldehyde [PMID 7934638].
MMP1 is affected by acrolein [PMID 21742783]; actinomycin D [PMID 19136476]; aflatoxin M1 [PMID 30928695]; aldehyde [PMID 25014914]; all-trans-retinoic acid [PMID 15075337, 16176868, 16467367]; alpha-naphthoflavone [PMID 15075337]; aluminium oxide [PMID 16488289]; amitrole [PMID 10464329]; anandamide [PMID 16330497]; anthra[1,9-cd]pyrazol-6(2H)-one [PMID 12832416, 20004183, 24469321]; apigenin [PMID 21112745]; arotinoid acid [PMID 34480604]; azaspiracid [PMID 28939011]; azithromycin [PMID 24890593]; benzo[a]pyrene [PMID 15808406, 18061397, 19022365, 21871943, 22581694, 27901495 and 1 more]; benzo[a]pyrene diol epoxide I [PMID 20382639]; benzylpenicillin [PMID 24737281]; bexarotene [PMID 17178900]; bisphenol A [PMID 20600708, 25181051, 36232920]; bleomycin A2 [PMID 18684396]; bufalin [PMID 23949904]; butanal [PMID 26079696]; cadmium atom [PMID 22562489]; cadmium dichloride [PMID 20193091, 26472689, 30572105]; calcitriol [PMID 12040012, 16002434].
MMP1 is affected by cannabidiol [PMID 36519830]; cannabinoid [PMID 31250491]; capsaicin [PMID 17508023, 21310942]; capsazepine [PMID 17508023]; carazolol [PMID 30503853]; carbamazepine [PMID 25979313]; chalcones [PMID 32856275]; chloropicrin [PMID 26352163, 28476498]; chlorothalonil [PMID 32289622]; chromium atom [PMID 15878362]; chrysin [PMID 30578657]; ciprofloxacin [PMID 12428247, 16148020]; cisplatin [PMID 20705681, 37497868]; cobalt atom [PMID 15878362, 20105288]; cobalt dichloride [PMID 20105288]; copper(II) sulfate [PMID 19549813]; cordycepin [PMID 19056796]; cortisol [PMID 2169351, 2169352, 2169353, 15489293, 18535250, 34480604]; crocidolite asbestos [PMID 16966607, 24160326, 25351596]; cycloheximide [PMID 15075337, 19136476]; cyclosporin A [PMID 10914799, 20106945, 22147139, 34681664]; deguelin [PMID 25322282]; desferrioxamine B [PMID 10464329, 19136476]; dexamethasone [PMID 15698539, 20858459, 25047013]; dibenziodolium [PMID 17449795].
MMP1 is affected by dichloromethane [PMID 30503853]; dieckol [PMID 19330880, 33164846]; diethyl maleate [PMID 33545341]; dimethyl sulfoxide [PMID 18684396]; dimethylarsinous acid [PMID 23487506, 23876855]; dinophysistoxin 1 [PMID 28939011]; dioxygen [PMID 20193091]; diuron [PMID 24172598]; doxorubicin [PMID 29803840]; endosulfan [PMID 30090376]; ethylene glycol bis(2-aminoethyl)tetraacetic acid [PMID 21245013]; etoposide [PMID 18557930]; famotidine [PMID 17656145]; fenofibrate [PMID 25545733]; formaldehyde [PMID 27664576, 28937961]; fulvestrant [PMID 20600708]; gadodiamide [PMID 19561517]; geldanamycin [PMID 12724357, 26705709]; genistein [PMID 15878362, 22228119]; hemin [PMID 19136476]; heparin [PMID 10958381]; herbimycin [PMID 15878362]; histamine [PMID 9856766, 17656145]; hydrogen peroxide [PMID 20044591, 22580338, 30231594, 31790661]; hydroquinone [PMID 31256213].
MMP1 is affected by hydroxychloroquine [PMID 28863153]; ibuprofen [PMID 16580899]; lamivudine [PMID 15309715]; lipopolysaccharide [PMID 11850527, 17303203, 18625914, 18684396, 35811015]; loliolide [PMID 30231594]; lucanthone [PMID 21148553]; luteolin [PMID 21112745]; malathion [PMID 37047231]; matrix metalloproteinase inhibitor [PMID 19765281]; medroxyprogesterone acetate [PMID 20843944]; methotrexate [PMID 21678067, 28863153]; methylarsonous acid [PMID 23487506]; methylisothiazolinone [PMID 31629900]; mevalonic acid [PMID 17303772, 18625914]; mibolerone [PMID 8798622]; mifepristone [PMID 15698539]; mono(2-ethyl-5-hydroxyhexyl) phthalate [PMID 36113809]; mono(2-ethyl-5-oxohexyl) phthalate [PMID 36113809]; mono(2-ethylhexyl) phthalate [PMID 36695872]; mono(5-carboxy-2-ethylpentyl) phthalate [PMID 36113809]; moxifloxacin [PMID 24890593]; nickel atom [PMID 25583101]; nickel sulfate [PMID 16780908]; norfloxacin [PMID 16148020]; okadaic acid [PMID 28939011].
MMP1 is affected by oligomycin [PMID 21742783]; organoselenium compound [PMID 25167922]; paclitaxel [PMID 20705681]; paracetamol [PMID 21420995]; paraquat [PMID 10464329, 34681664]; pentanal [PMID 26079696]; peptide [PMID 20004183]; peptidoglycan [PMID 15860229]; perfluorodecanoic acid [PMID 33677611]; perfluorooctanesulfonamide [PMID 33677611]; phenobarbital [PMID 19159669]; phenytoin [PMID 10914799, 14741686, 15948689]; phorbol 13-acetate 12-myristate [PMID 8798622, 16176868, 20004183, 20858459]; platycodin D [PMID 27743553]; poly(ethylene glycol) [PMID 24888373]; polymyxin B2 [PMID 18986645]; potassium chromate [PMID 22079256]; progesterone [PMID 17404688, 20660070, 22219637]; propanal [PMID 26079696]; pyrrolidine dithiocarbamate [PMID 32613688]; pyrrolizidine alkaloid [PMID 26100227]; quartz [PMID 27381660]; quercetin [PMID 11414687, 12724357, 21632981, 22592909]; reactive oxygen species [PMID 19136476]; retinoid [PMID 16055107].
MMP1 is affected by rofecoxib [PMID 16580899]; rotenone [PMID 37394047]; ruthenium red [PMID 17508023, 21245013]; selumetinib [PMID 31790661]; senecionine [PMID 26100227]; silicon dioxide [PMID 22300531, 25351596, 25895662, 29673857, 32316988]; simvastatin [PMID 17303772, 17313769, 17428261, 18625914, 31260663]; sirolimus [PMID 21742783]; sodium arsenite [PMID 12377979, 22714537, 23876855, 28595984, 30090515, 30191986 and 3 more]; sodium azide [PMID 10836612, 12542540]; sotorasib [PMID 36139627]; sulfasalazine [PMID 28863153]; sulindac sulfide [PMID 15767558, 16184548]; sunitinib [PMID 31533062]; tamoxifen [PMID 17157789]; thymidine [PMID 11103787]; thymine [PMID 11103787]; titanium dioxide [PMID 23825117]; tofacitinib [PMID 25398374]; trametinib [PMID 36139627]; trichostatin A [PMID 24973648]; triclosan [PMID 34681664]; tubocurarine [PMID 17151781, 18986645]; tunicamycin [PMID 33545341]; tyrphostin AG 1478 [PMID 17656145].
MMP1 is affected by vanadyl sulfate [PMID 18684396]; varespladib methyl [PMID 19765281]; vemurafenib [PMID 27169980].
MMP1 is in a complex with ATF2; ESR1; FOS; JUN; RORA.